Organism: Homo sapiens

Steps in order:

1. D-myo-inositol (1,3,4)-trisphosphate + ATP → D-myo-inositol (1,3,4,5)-tetrakisphosphate + ADP + H+
ATP + D-myo-inositol (1,3,4)-trisphosphate => D-myo-inositol (1,3,4,5)-tetrakisphosphate + ADP + H+
Location: cytosol
Enzyme or catalyst: inositol-polyphosphate kinase/phosphatase (ITPK1) (EC 2.7.1.159)
References, PMID: 11042108
Leads to: step 2

2. D-myo-inositol (1,3,4,5)-tetrakisphosphate + ATP → D-myo-inositol (1,3,4,5,6)-pentakisphosphate + ADP + H+
ATP + D-myo-inositol (1,3,4,5)-tetrakisphosphate => ADP + H+ + D-myo-inositol (1,3,4,5,6)-pentakisphosphate
Location: cytosol
Enzyme or catalyst: inositol 1,3,4,6-tetrakisphosphate 5-kinase (IPMK) [nuclear lumen] (EC 2.7.1.151)
Where:
  D-myo-inositol (1,3,4,5,6)-pentakisphosphate = myo-inositol 1,3,4,5,6-pentakisphosphate
Leads to: step 5

3. D-myo-inositol (1,3,4)-trisphosphate + ATP → D-myo-inositol (1,3,4,6)-tetrakisphosphate + ADP + H+
ATP + D-myo-inositol (1,3,4)-trisphosphate => ADP + H+ + D-myo-inositol (1,3,4,6)-tetrakisphosphate
Location: cytosol
Enzyme or catalyst: inositol-polyphosphate kinase/phosphatase (ITPK1) (EC 2.7.1.159)
References, PMID: 11042108
Leads to: step 4

4. D-myo-inositol (1,3,4,6)-tetrakisphosphate + ATP → D-myo-inositol (1,3,4,5,6)-pentakisphosphate + ADP + H+
ATP + D-myo-inositol (1,3,4,6)-tetrakisphosphate => ADP + H+ + D-myo-inositol (1,3,4,5,6)-pentakisphosphate
Location: cytosol
Enzyme or catalyst: inositol 1,3,4,6-tetrakisphosphate 5-kinase (IPMK) [nuclear lumen] (EC 2.7.1.140)
References, PMID: 12223481
Leads to: step 5

5. D-myo-inositol (1,3,4,5,6)-pentakisphosphate + ATP → 1D-myo-inositol 1,2,3,4,5,6-hexakisphosphate + ADP + H+
ATP + D-myo-inositol (1,3,4,5,6)-pentakisphosphate => ADP + H+ + 1D-myo-inositol 1,2,3,4,5,6-hexakisphosphate
Location: cytosol
Enzyme or catalyst: inositol-1,3,4,5,6-pentakisphosphate 2-kinase (IPPK) (EC 2.7.1.158)
References, PMID: 12084730

Participating genes (3): IPMK, IPPK, ITPK1

Pathway: 1D-myo-inositol hexakisphosphate biosynthesis V (from Ins(1,3,4)P3)
HumanCyc (Pathway Commons 12) PWY-6554